Conceptual model of OR2W3-evoked ASM relaxation and bronchodilation
The odorant receptor OR2W3 on airway smooth muscle evokes bronchodilation via a cooperative chemosensory tradeoff between TMEM16A and CFTR. Jessie Huang, et al. Proc Natl Acad Sci U S A. 2020 Nov 10;117(45):28485-28495. PMC7668088, F9

Conceptual model of OR2W3-evoked ASM relaxation and bronchodilation. Activation of the odorant receptor OR2W3, a GPCR expressed on human ASM cells causes Ca2+ release through PLCβ-IP3 signaling leading to decline in Ca2+ in the intracellular store [endo(sarco)plasmic reticulum, ER/SR]. The reduction in ER Ca2+ initiates extracellular calcium influx through the SOCE pathway via activation of Stim1 and its subsequent physical interactions with Orai1 at the discrete cellular microdomains. Ca2+ flux through store-operated calcium channels leads to plasma membrane depolarization and is potentiated by a cooperative activation of TMEM16A and CFTR localized at the same junction between plasma membrane and the ER/SR. The action of the latter causes Cl− uptake into the SR, facilitating Ca2+ sequestration that results in a decrease in cytosolic calcium concentration promoting ASM relaxation.

Candidate Homo sapiens genes, from OCR of the figure and alias matching: OR2W3, ORAI1, STIM1, CFTR, INSR
